Pathway: AMP biosynthesis via de novo pathway
Organism: Pediococcus pentosaceus (strain ATCC 25745 / CCUG 21536 / LMG 10740 / 183-1w)

Class: Purine metabolism

Sub-pathway: AMP from IMP
Step 1 of 2: Adenylosuccinate synthetase, gene purA (PEPE_1247), UniProt Q03ET4, EC 6.3.4.4
  IMP + L-aspartate + GTP = N(6)-(1,2-dicarboxyethyl)-AMP + GDP + phosphate + 2 H(+) [RHEA:15753]
  Cofactors: Mg(2+)
  Location: Cytoplasm
  Evidence for the pathway: by sequence model
